Reaction: Drugs (MNXM167664) [side 1] + Na(+) (MNXM27) [side 2] = Drugs (MNXM167664) [side 2] + Na(+) (MNXM27) [side 1]
Mass and charge balanced. Transport between compartments.

The same reaction in each source database:
- ModelSEED: Na+ [outside] + Drugs [inside] = Na+ [inside] + Drugs [outside]

Names: transport of a drug; RXN0-2561.cp

Source identifiers: ModelSEED rxn28618
MetaNetX MNXR178392
